Storax, A Promising Botanical Medicine for Treating Cardio-Cerebrovascular Diseases: A Review
Storax, A Promising Botanical Medicine for Treating Cardio-Cerebrovascular Diseases: A Review. Zhuo Xu, et al. Front Pharmacol. 2021;12:785598. PMC8669959, F7

Schematic diagram of the regulatory mechanism of the brain-heart protective effect of storax. Storax can activate PI3K/Akt signaling pathway and inhibit NF-κB signaling pathway, which in turn can play a role in regulating NO production, anti-inflammatory, anti-oxidative stress and pro-angiogenic pharmacological effects, as well as anti-apoptosis by elevating Bcl-2 and inhibiting the expression of Caspase-3 and Bax, thus playing a co-protective role in the brain and heart.

Possible Homo sapiens genes, matched automatically to the figure's text: PTEN, PDK1, VEGFA, CAT, TLR9, BAX
